Relations of Homo sapiens CHRM5 in Comparative Toxicogenomics Database, through Pathway Commons
This database curates links between chemicals and genes. Its gene-to-gene pairs are inferred by rule, often only because both genes are linked to the same chemical, so the cited papers may not show a direct effect.

CHRM5 is affected by (+)-pilocarpine [PMID 32234387]; 2-[2,3-bis[2-(triethylammonio)ethoxy]phenoxy]ethyl-triethylammonium [PMID 9846649, 15937215, 16641315]; 4-DAMP(1+) [PMID 9846649]; Atropine [PMID 31323226]; CGP 52608 [PMID 28238834]; Pipecuronium [PMID 9846649]; Tropicamide [PMID 9846649]; acetylcholine [PMID 31323226]; aristolochic acid A [PMID 33212167]; benzo[a]pyrene [PMID 27901495]; hydrogen peroxide [PMID 18951874]; methoctramine tetrahydrochloride [PMID 9846649]; methscopolamine; pancuronium [PMID 9846649]; pirenzepine [PMID 9846649]; rocuronium [PMID 9846649]; simvastatin [PMID 16828882]; sodium arsenite [PMID 29301061, 37682722]; tetrachloromethane [PMID 32234387]; tiotropium bromide; valproic acid [PMID 29154799]; vecuronium bromide [PMID 9846649].
CHRM5 is in a complex with RORA.